Ortholog: New World clade A arenavirus glycoprotein
KEGG ortholog K24322
Symbol: GPC

[Functional classification]
KEGG Orthology (KO) > Brite Hierarchies > Viral protein families > Viral proteins
KEGG Orthology (KO) > Brite Hierarchies > Viral protein families > Viral fusion proteins
Viral proteins > -ssRNA viruses > Mammarenavirus
Viral fusion proteins > Class I fusion proteins > Arenaviridae

[References]
Charrel RN et al. Phylogeny of New World arenaviruses based on the complete coding sequences of the small genomic segment identified an evolutionary lineage produced by intrasegmental recombination. Biochem Biophys Res Commun 296:1118-24 (2002) doi:10.1016/S0006-291X(02)02053-3
